NEDD4
Organism: Homo sapiens
Modification: ubiquitination
Protein name: E3 ubiquitin-protein ligase NEDD4

Substrates and sites (the sources may list a subunit or partner of the modifying enzyme):
SCNN1G: Lys6 [HPRD; PMID 9351815]; Lys8 [HPRD; PMID 9351815]; Lys10 [HPRD; PMID 9351815]; Lys12 [HPRD; PMID 9351815]; Lys13 [HPRD; PMID 9351815]; Lys26 [HPRD; PMID 9351815]
TUSC2: Lys71 [SIGNOR; PMID 35167936]